butanol and isobutanol biosynthesis (engineered)

Organisms with evidence: Bacillus subtilis subsp. subtilis str. 168, Saccharomyces cerevisiae, Lactococcus lactis, Clostridium acetobutylicum ATCC 824, Clostridium acetobutylicum, Saccharomyces cerevisiae S288C
Source: MetaCyc
The source copy stores no step order; order and directions below are inferred from shared metabolites.

Identifier: PWY-7396
Pathway class: Fermentation to Alcohols
Expected taxonomic range: Bacteria; Fungi

Reactions in order:
1. glycine + H2O + oxygen => glyoxylate + ammonium + hydrogen peroxide (EC 1.4.3.3, 1.4.3.19; 1.4.3.19-RXN)
   enzyme: glycine oxidase/deaminase [Bacillus subtilis], encoded by thiO (BSU11670); cofactors: FAD; located in cytosol
2. butanoyl-CoA + glyoxylate + H2O => 3-ethylmalate + coenzyme A + H+ (EC 2.3.3.7; 3-ETHYLMALATE-SYNTHASE-RXN)
   enzyme: 3-ethylmalate synthase [Saccharomyces cerevisiae], encoded by DAL7 (YIR031C), MLS1 (YNL117W)
3. 3-ethylmalate + NAD+ => 2-oxovalerate + CO2 + NADH (EC 1.1.1.85; RXN-14986)
   enzyme: 3-ethylmalate dehydrogenase [Saccharomyces cerevisiae], encoded by LEU2 (YCL018W)
4. 2-oxovalerate => 3-methyl-2-oxobutanoate (RXN-14984)
   no enzyme is linked to this step in the database
5. 3-methyl-2-oxobutanoate + H+ => isobutanal + CO2 (EC 4.1.1.72; RXN-7643)
   enzyme: 2-oxoisovalerate carboxy-lyase [Saccharomyces cerevisiae], encoded by PDC6 (YGR087C)
   enzyme: 3-methyl-2-oxobutanoate decarboxylase [Saccharomyces cerevisiae], encoded by PDC5 (YLR134W), PDC1 (YLR044C)
   enzyme: α-ketoisovalerate decarboxylase [Lactococcus lactis], encoded by kivD (Q684J7); cofactors: Mg2+; inhibited by phosphoramidon
6. H+ + isobutanal + NADH <=> isobutanol + NAD+ (EC 1.1.1.1; RXN-7657)
   enzyme: isobutanol dehydrogenase [Saccharomyces cerevisiae], encoded by ADH5 (YBR145W), ADH2 (YMR303C), ADH4 (YGL256W), ADH1 (YOL086C), ADH3 (YMR083W)
   enzyme: isobutanol:NAD+ oxidoreductase [Saccharomyces cerevisiae], encoded by SFA1 (YDL168W)
7. 2-oxovalerate + H+ => 1-butanal + CO2 (EC 4.1.1.1; RXN-14985)
   enzyme: 2-oxovalerate decarboxylase [Saccharomyces cerevisiae], encoded by PDC6 (YGR087C), PDC1 (YLR044C), PDC5 (YLR134W)
   follows step 3
8. 1-butanal + NADH + H+ <=> butan-1-ol + NAD+ (EC 1.1.1.-; RXN-161)
   enzyme: butanol dehydrogenase [Clostridium acetobutylicum], encoded by adhE (CA_P0162), adhE2 (Q9ANR5)
   enzyme: butanol dehydrogenase [Clostridium acetobutylicum], encoded by bdhB (CA_C3298); cofactors: Zn2+
   enzyme: butanol dehydrogenase [Clostridium acetobutylicum], encoded by bdhA (CA_C3299); cofactors: Zn2+; inhibited by 4,7-phenanthroline, butan-1-ol (noncompetitive), (S)-NADHX (competitive), o-phenanthroline, butanoyl-CoA (competitive), coenzyme A (competitive), acetyl-CoA (competitive), ATP (competitive)
   enzyme: butyraldehyde reductase [Saccharomyces cerevisiae], encoded by YLL056C; inhibited by Zn2+, Cu2+, Ni2+

Genes (19): thiO, DAL7, MLS1, LEU2, PDC6, PDC5, kivD, PDC1, ADH5, ADH2, ADH4, ADH1, SFA1, ADH3, adhE, bdhB, bdhA, adhE2, YLL056C
